# Homocysteine Degradation (SMP0000455, PW000027)

Organism: Homo sapiens
Category: Metabolite Pathway / Metabolic

## Description
Homocysteine is an amino acid and homologue of cysteine that appears in the body as a result of the degradation of methionine. In mammals, homocysteine is used to biosynthesize cysteine via the following pathway. First the enzyme cystathionine beta-synthetase irreversibly condenses homocysteine with L-serine, forming L-cystathionine. The L-cystathionine is then cleaved by cystathionine gamma-lyase, producing 2-oxobutanoate, L-cysteine, and ammonia. The 2-oxobutanoate is further broken down via the 2-oxobutanoate degradation pathway, producing citric acid cycle intermediates, while the L-cysteine goes to the cysteine metabolism pathway. The homocysteine degradation pathway composes a part of the larger methionine metabolism pathway.

## Reactions and transport
1. Homocysteine + L-Serine => Water + L-Cystathionine; catalyst: Cystathionine beta-synthase (CBS); EC 4.2.1.22; in Cytoplasm
2. Water + L-Cystathionine => 2-Ketobutyric acid + L-Cysteine + Ammonia; catalyst: Cystathionine gamma-lyase (CTH); EC 4.4.1.1; in Cytoplasm

## Linked pathways
Methionine Metabolism (SMP0000033) via Homocysteine; Threonine and 2-Oxobutanoate Degradation (SMP0000452) via 2-Ketobutyric acid; Glycine and Serine Metabolism (SMP0000004) via L-Serine; Betaine Metabolism (SMP0000123) via Homocysteine; Cysteine Metabolism (SMP0000013) via L-Cysteine; Taurine and Hypotaurine Metabolism (SMP0000021) via L-Cysteine; Pantothenate and CoA Biosynthesis (SMP0000027) via L-Cysteine

## Proteins
Cystathionine beta-synthase (CBS, P35520); Cystathionine gamma-lyase (CTH, P32929)

## Metabolites
2-Ketobutyric acid; Ammonia; Homocysteine; L-Cystathionine; L-Cysteine; L-Serine; Water

## References
PMID 15539209, PMID 3309559, PMID 15189131, PMID 9790750, PMID 10338090, PMID 7903580, PMID 12574942, PMID 1339280, PMID 14702039